IMP biosynthesis via de novo pathway in Actinobacillus pleuropneumoniae serotype 7 (strain AP76)

Class: Purine metabolism

Sub-pathway: N(2)-formyl-N(1)-(5-phospho-D-ribosyl)glycinamide from N(1)-(5-phospho-D-ribosyl)glycinamide (formate route)
Step 1 of 1: Formate-dependent phosphoribosylglycinamide formyltransferase, gene purT (APP7_1163), UniProt B3GXZ2, EC 6.3.1.21
  N(1)-(5-phospho-beta-D-ribosyl)glycinamide + formate + ATP => N(2)-formyl-N(1)-(5-phospho-beta-D-ribosyl)glycinamide + ADP + phosphate + H(+) [RHEA:24829]
  Evidence for the pathway: by sequence model
